TICAM1 (Homo sapiens): relations recorded in PhosphoSitePlus

TICAM1 has its phosphorylation controlled by TBK1 [PMID 25636800].